RXRB: innate immunity interactions
Curated in InnateDB. Organism: Homo sapiens.

NR3C1 physically interacts with RXRB (physical interaction). two hybrid, PMID 20211142; pull down, PMID 20211142
RXRB interacts with PPARG (physical association). two hybrid, PMID 15604093; pull down, PMID 20211142